TFIID-beta complex 3

Organism: Homo sapiens

Subunits:
Transcription initiation factor TFIID subunit 1 (TAF1, UniProt P21675), EC 2.3.1.48; 2.7.11.1. Largest component and core scaffold of the TFIID basal transcription factor complex. Contains novel N- and C-terminal Ser/Thr kinase domains which can autophosphorylate or transphosphorylate other transcription factors. Phosphorylates TP53 on 'Thr-55' which leads to MDM2-mediated degradation of TP53. Phosphorylates GTF2A1 and GTF2F1 on Ser residues. Possesses DNA- binding activity. Essential for progression of the G1 phase of the cell cycle
Transcription initiation factor TFIID subunit 10 (TAF10, UniProt Q12962). TAFs are components of the transcription factor IID (TFIID) complex, PCAF histone acetylase complex and TBP-free TAFII complex (TFTC). TIIFD is a multimeric protein complex that plays a central role in mediating promoter responses to various activators and repressors.
Transcription initiation factor TFIID subunit 11 (TAF11, UniProt Q15544). Core TAFII present in both of the previously described TFIID species which either lack or contain TAFII30 (TFIID alpha and TFIID beta respectively).
Transcription initiation factor TFIID subunit 12 (TAF12, UniProt Q16514). TAFs are components of the transcription factor IID (TFIID) complex, PCAF histone acetylase complex and TBP-free TAFII complex (TFTC). TAFs components-TIIFD are essential for mediating regulation of RNA polymerase transcription.
Transcription initiation factor TFIID subunit 13 (TAF13, UniProt Q15543). TFIID beta-specific TAFII.
Transcription initiation factor TFIID subunit 4 (TAF4, UniProt O00268). Makes part of TFIID is a multimeric protein complex that plays a central role in mediating promoter responses to various activators and repressors. Potentiates transcriptional activation by the AF-2S of the retinoic acid, vitamin D3 and thyroid hormone
Transcription initiation factor TFIID subunit 5 (TAF5, UniProt Q15542). TAFs are components of the transcription factor IID (TFIID) complex, PCAF histone acetylase complex and TBP-free TAFII complex (TFTC). TAFs components-TIIFD are essential for mediating regulation of RNA polymerase transcription. TAF5/TAFII100 interacts strongly with the histone H4-related TAF6/TAFII80 and the histone H3-related TAF9/TAFII31, as well as a stable complex comprised of both TAF5/TAFII80 and TAF6/TAFII31. Apparently weaker interactions of TAF5/TAFII100 with TBP, TAF1/TAFII250, TAF11/TAFII28, and TAF12/TAFII20, but not TAF7/TAFII55, also have been observed.
Transcription initiation factor TFIID subunit 6 (TAF6, UniProt P49848). TAFs are components of the transcription factor IID (TFIID) complex, PCAF histone acetylase complex and TBP-free TAFII complex (TFTC). TIIFD is multimeric protein complex that plays a central role in mediating promoter responses to various activators and repressors.
Transcription initiation factor TFIID subunit 7 (TAF7, UniProt Q15545). Functions as a component of the DNA-binding general transcription factor complex TFIID, a multimeric protein complex that plays a central role in mediating promoter responses to various activators and repressors. Present in both of the previously described TFIID species which either lack or contain TAFII30 (TFIID alpha and TFIID beta respectively).
Transcription initiation factor TFIID subunit 9 (TAF9, UniProt Q16594). Essential for cell viability. TAF9 and TAF9B are involved in transcriptional activation as well as repression of distinct but overlapping sets of genes. May have a role in gene regulation associated with apoptosis. TAFs are components of the transcription factor IID (TFIID) complex, the TBP-free TAFII complex (TFTC), the PCAF histone acetylase complex and the STAGA transcription coactivator-HAT complex. TFIID or TFTC are essential for the regulation of RNA polymerase II-mediated transcription.
Transcription initiation factor TFIID subunit 9B (TAF9B, UniProt Q9HBM6). Essential for cell viability. TAF9 and TAF9B are involved in transcriptional activation as well as repression of distinct but overlapping sets of genes. May have a role in gene regulation associated with apoptosis. TAFs are components of the transcription factor IID (TFIID) complex, the TBP-free TAFII complex (TFTC), the PCAF histone acetylase complex and the STAGA transcription coactivator-HAT complex. TFIID or TFTC are essential for the regulation of RNA polymerase II-mediated transcription.
TATA-box-binding protein (TBP, UniProt P20226). General transcription factor that functions at the core of the DNA-binding multiprotein factor TFIID. Binding of TFIID to the TATA box is the initial transcriptional step of the pre-initiation complex (PIC), playing a role in the activation of eukaryotic genes transcribed by RNA polymerase II. Component of the transcription factor SL1/TIF-IB complex, which is involved in the assembly of the PIC (preinitiation complex) during RNA polymerase I-dependent transcription. The rate of PIC formation probably is primarily dependent on the rate of association of SL1 with the rDNA promoter. SL1 is involved in stabilization of nucleolar transcription factor 1/UBTF on rDNA.